mRNA interferase YafO
KEGG ortholog K19160
Symbol: yafO
EC: 3.1.-.-

[Functional classification]
* KEGG Orthology (KO) > Brite Hierarchies > Protein families: signaling and cellular processes > Prokaryotic defense system
* Prokaryotic defense system > Toxin-antitoxin system (TA system) > Type II TA system > YafO-YafN

[Genes in model organisms]
* Escherichia coli K-12 MG1655: yafO

[Cross-references]
* GO: 0043023

[References]
* Christensen-Dalsgaard M et al. Three new RelE-homologous mRNA interferases of Escherichia coli differentially induced by environmental stresses. Mol Microbiol 75:333-48 (2010) doi:10.1111/j.1365-2958.2009.06969.x
